SPDEF
Organism: Homo sapiens
Identifier: O95238
Protein name: SAM pointed domain-containing Ets transcription factor

Regulation collected from pathway and interaction resources:
CCND3+CDK11A complex inhibits SPDEF [SIGNOR; PMID 26885618]
CCND3+CDK11B complex inhibits SPDEF [SIGNOR; PMID 26885618]
CDK11A (Cyclin-dependent kinase 11A) inhibits SPDEF [PhosphoSite, SIGNOR, iPTMnet; PMID 26885618]
Signalling regulators without a cited paper, each activates SPDEF: MAPK3 [Wang]
AR (Androgen receptor) induces transcription of SPDEF [DoRothEA-reviews, ExTRI, DoRothEA confidence A; PMID 17483333, 17721441]
hsa-miR-204-5p targets the mRNA of SPDEF [miR2Disease, miRTarBase, miRecords; PMID 18922924]
hsa-miR-510-5p targets the mRNA of SPDEF [miRTarBase; PMID 18922924]
Phosphorylation at Ser238 by CDK11B [SIGNOR; PMID 26885618]; CCND3 [SIGNOR; PMID 26885618]; CDK11A [PhosphoSite, SIGNOR; PMID 26885618]
Phosphorylation at Ser242 by CDK11B [SIGNOR; PMID 26885618]; CCND3 [SIGNOR; PMID 26885618]; CDK11A [PhosphoSite, SIGNOR; PMID 26885618]
Phosphorylation at Ser243 by CDK11B [SIGNOR; PMID 26885618]; CCND3 [SIGNOR; PMID 26885618]; CDK11A [PhosphoSite, SIGNOR; PMID 26885618]
Binding partners, no direction known: AR [CancerCellMap, Cui2007, HPRD, NetPath, SPIKE, Wang; PMID 10625666]; NKX3-1 [BioGRID, HINT, HPRD, Lit-BM-17; PMID 18816836, 11809674]

Intercellular roles and location: intracellular
NetPath pathways: Androgen receptor (AR)